Glycosphingolipid biosynthesis - globo and isoglobo series (KEGG pathway; reactions matched in BKMS-react)

- lactosylceramide 4-alpha-galactosyltransferase (EC 2.4.1.228) [Homo sapiens A4GALT; Mus musculus A4galt]: UDP-alpha-D-galactose + beta-D-galactosyl-(1->4)-beta-D-glucosyl-(1<->1)-ceramide = UDP + alpha-D-galactosyl-(1->4)-beta-D-galactosyl-(1->4)-beta-D-glucosyl-(1<->1)-ceramide
   note: natural substrates, generic
   ids: KEGG R03486,R05960; MetaCyc 2.4.1.228-RXN; BRENDA BR44202
- globotriaosylceramide 3-beta-N-acetylgalactosaminyltransferase (EC 2.4.1.79) [Homo sapiens B3GALNT1; Mus musculus B3galnt1]: UDP-N-acetyl-D-galactosamine + globotriosylceramide = UDP + globotetraosylceramide
   note: natural substrates, generic
   ids: KEGG R05631,R05962; MetaCyc 2.4.1.79-RXN; BRENDA BS322088,BS322958
- globoside alpha-N-acetylgalactosaminyltransferase (EC 2.4.1.88) [Mus musculus Gbgt1]: UDP-N-acetyl-D-galactosamine + Globoside <=> UDP + N-Acetyl-D-galactosaminyl-N-Acetyl-D-galactosaminyl-1,3-D-galactosyl-1,4-D-galactosyl-1,4-D-glucosylceramide
   note: natural substrates, generic
   ids: KEGG R04182,R05965; MetaCyc 2.4.1.88-RXN; BRENDA BS452152
- alpha-N-acetylgalactosaminidase (EC 3.2.1.49) [Homo sapiens NAGA; Mus musculus Naga]: alpha-D-GalNAc-(1->3)-beta-D-GalNAc-(1->3)-alpha-D-Gal-(1->4)-beta-D-Gal-(1->4)-beta-D-Glc-(1<->1)-ceramide + H2O = D-GalNAc + beta-D-GalNAc-(1->3)-alpha-D-Gal-(1->4)-beta-D-Gal-(1->4)-beta-D-Glc-(1<->1)-ceramide 
   note: natural substrates
   ids: KEGG R04183,R05966; SABIO-RK 3901; BRENDA BR22665
-  (EC 2.4.1): UDP-D-galactose + Globoside <=> UDP + Galactosylgloboside
   note: natural substrates, generic
   ids: KEGG R05964; MetaCyc RXN-18298
- beta-N-acetylhexosaminidase (EC 3.2.1.52) [Homo sapiens HEXA, HEXB, HEXD; Mus musculus Chil3, Hexa, Hexb, Hexd; Escherichia coli K-12 nagZ; Arabidopsis thaliana HEXO1, HEXO2, HEXO3; Bacillus subtilis subsp. subtilis str. 168 nagZ]: H2O + Globoside <=> N-Acetyl-D-galactosamine + Globotriaosylceramide
   note: natural substrates, generic
   ids: KEGG R05963
-  (EC 2.4.1): UDP-D-galactose + beta-D-GlcNAc-(1->6)-[beta-D-Gal-(1->3)]-beta-D-GalNAc-(1->3)-alpha-D-Gal-(1->4)-beta-D-Gal-(1->4)-beta-D-Glc-1-Cer <=> UDP + beta-D-Gal-(1->4)-beta-D-GlcNAc-(1->6)-[beta-D-Gal-(1->3)]-beta-D-GalNAc-(1->3)-alpha-D-Gal-(1->4)-beta-D-Gal-(1->4)-beta-D-Glc-1-Cer
   note: natural substrates
   ids: KEGG R05903
- beta-D-galactosyl-(1->3)-N-acetyl-beta-D-galactosaminide alpha-2,3-sialyltransferase (EC 2.4.3.2) [Homo sapiens ST3GAL1, ST3GAL2, ST3GAL4; Mus musculus St3gal1, St3gal2, St3gal4]; beta-galactoside alpha-2,3-sialyltransferase (EC 2.4.3.4) [Homo sapiens ST3GAL1, ST3GAL2, ST3GAL4; Mus musculus St3gal1, St3gal2, St3gal4]: CMP-N-acetylneuraminate + Galactosylgloboside <=> CMP + Monosialylgalactosylgloboside
   note: natural substrates
   ids: KEGG R05967; MetaCyc RXN-18299
-  (EC 2.4.1); type 1 galactoside alpha-(1,2)-fucosyltransferase (EC 2.4.1.69) [Homo sapiens FUT1, FUT2; Mus musculus Fut1, Fut2]: GDP-L-fucose + Galactosylgloboside <=> GDP + Globo-H
   note: natural substrates
   ids: KEGG R05968; MetaCyc RXN-18300
- 4-galactosyl-N-acetylglucosaminide 3-alpha-L-fucosyltransferase (EC 2.4.1.152) [Homo sapiens FUT3, FUT4, FUT5, FUT6, FUT9; Mus musculus Fut4, Fut9]: GDP-L-fucose + beta-D-Gal-(1->4)-beta-D-GlcNAc-(1->6)-[beta-D-Gal-(1->3)]-beta-D-GalNAc-(1->3)-alpha-D-Gal-(1->4)-beta-D-Gal-(1->4)-beta-D-Glc-1-Cer <=> GDP + beta-D-Gal-(1->4)-[alpha-L-Fuc-(1->3)]-beta-D-GlcNAc-(1->6)-[beta-D-Gal-(1->3)]-beta-D-GalNAc-(1->3)-alpha-D-Gal-(1->4)-beta-D-Gal-(1->4)-beta-D-Glc-1-Cer
   note: natural substrates
   ids: KEGG R05904
-  (EC 2.4.1): UDP-N-acetyl-D-glucosamine + Galactosylgloboside <=> UDP + beta-D-GlcNAc-(1->6)-[beta-D-Gal-(1->3)]-beta-D-GalNAc-(1->3)-alpha-D-Gal-(1->4)-beta-D-Gal-(1->4)-beta-D-Glc-1-Cer
   note: natural substrates
   ids: KEGG R05902
- alpha-galactosidase (EC 3.2.1.22) [Homo sapiens GLA, MYORG; Mus musculus Gla, Myorg; Escherichia coli K-12 melA; Arabidopsis thaliana AGAL1, AGAL2, AGAL3; Bacillus subtilis subsp. subtilis str. 168 melA]: alpha-D-galactosyl-(1->4)-beta-D-galactosyl-(1->4)-beta-D-glucosyl-(1<->1)-ceramide + H2O = D-galactose + beta-D-galactosyl-(1->4)-beta-D-glucosyl-(1<->1)-ceramide
   note: natural substrates, generic
   ids: KEGG R03618,R05961; MetaCyc 3.2.1.47-RXN; BRENDA BR16005
Gene names in square brackets are Swiss-Prot proteins with that EC number.